# valacyclovir hydrolase
KEGG ortholog K18399
Symbol: BPHL
EC: 3.1.-.-

Functional classification:
  KEGG Orthology (KO) > Not Included in Pathway or Brite > Unclassified: metabolism > Enzymes with EC numbers

Genes in model organisms:
  Homo sapiens (human): BPHL
  Mus musculus (house mouse): Bphl
  Drosophila melanogaster (fruit fly): CG5377
  Caenorhabditis elegans (nematode): K01A2.5
  Rattus norvegicus (rat): Bphl
  Danio rerio (zebrafish): bphl

References:
  Lai L et al. Molecular basis of prodrug activation by human valacyclovirase, an alpha-amino acid ester hydrolase. J Biol Chem 283:9318-27 (2008) PMID:18256025
